Dysregulated PI3K/AKT signaling in oral squamous cell carcinoma: The tumor microenvironment and epigenetic modifiers as key drivers
Dysregulated PI3K/AKT signaling in oral squamous cell carcinoma: The tumor microenvironment and epigenetic modifiers as key drivers. VINOTHKUMAR VEERASAMY, et al. Oncol Res. 2025;33(8). PMC12308251, F1

The PI3K/AKT signaling pathway. The binding of ligands to RTK on the cell surface triggers a cascade of phosphorylation reactions as described in the text, eventually culminating in cellular responses. PI3K phosphorylates PIP2 to form PIP3, which recruits AKT to the plasma membrane where it is activated by phosphorylation. Activated AKT phosphorylates several downstream proteins, including GSK-3β, FOXO, NF-κB, and mTOR. PTEN negatively regulates the PI3K/AKT pathway by dephosphorylation of PIP3 to PIP2. AKT-Protein kinase B; FOXO-forkhead box O transcription factor; GSK-3β-Glycogen synthase kinase-3β; mTOR-mechanistic target of rapamycin; NF-κB-nuclear factor-κB; PI3K-phosphatidylinositol 3-kinase; PIP2-phosphatidylinositol-4,5-bisphosphate; PIP3-phosphatidylinositol (3,4,5)-trisphosphate; PTEN-phosphatase and tensin homolog deleted on chromosome 10; RTK-Receptor tyrosine kinase. Drawn by BioRender.com

Possible Homo sapiens genes, matched automatically to the figure's text: AKT1, AKT2, AKT3, PTEN, MTOR, FOXO3
